polyethylene glycol-superoxide dismutase
Rattus norvegicus, Comparative Toxicogenomics Database, MeSH C063471

Polyethylene glycol-superoxide dismutase results in increased expression of protein:
- Hif1a (PMID 12595275)

Polyethylene glycol-superoxide dismutase results in increased expression of mRNA:
- Hmox1 (PMID 12595275)

Interactions in context:
- [polyethylene glycol-superoxide dismutase co-treated with acetovanillone] inhibits the reaction [EDN1 protein results in increased expression of and results in increased cleavage of PARP1 protein] (PMID 24932781)

Effects on cell and tissue processes:
- polyethylene glycol-superoxide dismutase inhibits the reaction [Methylmercury Compounds results in increased cell death], in Cerebellum, Neurons, Cells, Cultured (PMID 28837763)
- polyethylene glycol-superoxide dismutase inhibits the reaction [Phenylephrine results in increased positive regulation of DNA biosynthetic process], in Aorta, Thoracic, Muscle, Smooth, Vascular, Cells, Cultured (PMID 14656924)
- [polyethylene glycol-superoxide dismutase co-treated with acetovanillone] inhibits the reaction [EDN1 protein inhibits the reaction [Acetylcholine inhibits the reaction [Phenylephrine results in increased vasoconstriction]]], in Aorta, Thoracic (PMID 24932781)
- [polyethylene glycol-superoxide dismutase co-treated with acetovanillone] inhibits the reaction [EDN1 protein promotes the reaction [Phenylephrine results in increased vasoconstriction]], in Aorta, Thoracic (PMID 24932781)
- polyethylene glycol-superoxide dismutase inhibits the reaction [AGT protein inhibits the reaction [Acetylcholine inhibits the reaction [Phenylephrine results in increased vasoconstriction]]], in Aorta, Thoracic (PMID 17374653)
